Curated lipid reactions of one Mycobacterium tuberculosis H37Rv enzyme (SwissLipids):

- sn-glycerol 1-phosphate + H2O => glycerol + phosphate [RHEA:46085]

The entry described above is Rv1692 (D,L-glycerol 3-phosphate phosphatase, O33194), Mycobacterium tuberculosis H37Rv.